MNXR139687: 4-carboxy-2-hydroxy-6-methoxy-6-oxohexa-2,4-dienoate acylhydrolase

Reaction: (1E)-4-oxobut-1-ene-1,2,4-tricarboxylate + 3 H(+) + methanol = 4-Carboxy-2-hydroxy-6-methoxy-6-oxohexa-2,4-dienoate + H2O
Mass and charge balanced.

The same reaction in each source database:
- KEGG R09273 (4-carboxy-2-hydroxy-6-methoxy-6-oxohexa-2,4-dienoate acylhydrolase): 4-Carboxy-2-hydroxy-6-methoxy-6-oxohexa-2,4-dienoate + H2O <=> (1E)-4-Oxobut-1-ene-1,2,4-tricarboxylate + Methanol
